donor:hydrogen-peroxide oxidoreductase
KEGG reaction R03919

Equation
Sinapyl alcohol <=> Syringyl lignin

Compounds
  Sinapyl alcohol (C02325, C11H14O4)
  Syringyl lignin (C15806)

Pathways
  Phenylpropanoid biosynthesis (map00940)
  Metabolic pathways (map01100)
  Biosynthesis of secondary metabolites (map01110)

Enzymes
  catalase-peroxidase (EC 1.11.1.21)
  peroxidase (EC 1.11.1.7)

Orthologs
  peroxidase (K00430): Arabidopsis AT1G05240, AT1G05250, RCI3, PER4, AT1G14550, AT1G24110, AT1G30870, AT1G34510, AT1G44970, AT1G49570, AT1G68850, AT1G71695, AT1G77100, AT2G18140, AT2G18150, AT2G18980, AT2G22420, AT2G24800, AT2G34060, AT2G35380, AT2G37130, AT2G38380, AT2G38390, AT2G39040, AT2G41480, AT2G43480, AT3G01190, AT3G03670, AT3G17070, AT3G21770, AT3G28200, AT3G32980, PRXCA, PRXCB, AT3G49960, AT3G50990, Prx37, AT4G08780, AT4G11290, AT4G16270, AT4G17690, PRXR1, AT4G25980, AT4G26010, AT4G30170, AT4G31760, AT4G33420, AT4G33870, AT4G36430, AT4G37520, AT4G37530, PRX52, PA2, AT5G06730, AT5G14130, AT5G15180, AT5G17820, AT5G19880, AT5G19890, RHS18, AT5G24070, AT5G39580, AT5G40150, PER64, AT5G47000, AT5G51890, AT5G58390, AT5G58400, AT5G64100, AT5G64110, AT5G64120, AT5G66390, RHS19
  catalase-peroxidase (katG, K03782): E. coli katG
  peroxiredoxin 6 (PRDX6, K11188): human PRDX6; Arabidopsis PER1

Comment
  oxidative polymerization (see R02596, R04007, R07443)
